An enzyme

[Reaction]
ATP + nucleoside diphosphate = ADP + nucleoside triphosphate

[Reactions in KEGG]
ATP + 5-Fluorouridine diphosphate <=> ADP + 5-Fluorouridine triphosphate (R11894)
ATP + 5-Fluorodeoxyuridine diphosphate <=> ADP + 5-Fluorodeoxyuridine triphosphate (R11895)
ATP + ADP <=> ADP + ATP (R00124)
2'-Deoxy-5-hydroxymethylcytidine-5'-diphosphate + ATP <=> 2'-Deoxy-5-hydroxymethylcytidine-5'-triphosphate + ADP (R00139)
ATP + UDP <=> ADP + UTP (R00156)
ATP + GDP <=> ADP + GTP (R00330)
ATP + NDP <=> ADP + Nucleoside triphosphate (R00331)
ATP + CDP <=> ADP + CTP (R00570)
ATP + IDP <=> ADP + ITP (R00722)
ATP + dADP <=> ADP + dATP (R01137)
ATP + dGDP <=> ADP + dGTP (R01857)
ATP + dTDP <=> ADP + dTTP (R02093)
ATP + dCDP <=> ADP + dCTP (R02326)
ATP + dUDP <=> ADP + dUTP (R02331)
ATP + dIDP <=> ADP + dITP (R03530)
dZDP + ATP <=> dZTP + ADP (R12853)

[Substrates]
ATP; nucleoside diphosphate

[Products]
ADP; nucleoside triphosphate

[Pathways]
Purine metabolism (map00230)
Pyrimidine metabolism (map00240)
Drug metabolism - other enzymes (map00983)
Metabolic pathways (map01100)
Biosynthesis of secondary metabolites (map01110)

Name of this enzyme: nucleoside-diphosphate kinase
EC 2.7.4.6
Class: Transferases > Transferring phosphorus-containing groups > Phosphotransferases with a phosphate group as acceptor
Systematic name: ATP:nucleoside-diphosphate phosphotransferase
Also called: nucleoside 5'-diphosphate kinase; nucleoside diphosphate (UDP) kinase; nucleoside diphosphokinase; nucleotide phosphate kinase; UDP kinase; uridine diphosphate kinase

[Comment]
Many nucleoside diphosphates can act as acceptors, while many ribo- and deoxyribonucleoside triphosphates can act as donors.

[Orthologs]
nucleoside-diphosphate kinase (ndk, NME, K00940): human NME6, NME7, NME1, NME2, NME3, NME4, NME1-NME2, NME5; budding yeast YNK1; Arabidopsis NDPK1, NDPK3, AT4G23900, NDPK2; E. coli ndk
adenylate/nucleoside-diphosphate kinase (AK9, K18533): human AK9

[History]
EC 2.7.4.6 created 1961

[References]
BERG P and JOKLIK WK. Enzymatic phosphorylation of nucleoside diphosphates. J Biol Chem 210:657-72 (1954) PMID:13211603
AYENGAR P et al. Transphosphorylations between nucleoside phosphates. Biochim Biophys Acta 21:86-91 (1956) PMID:13363863
KIRKLAND RJ and TURNER JF. Nucleoside diphosphokinase of pea seeds. Biochem J 72:716-20 (1959) PMID:14409347
KREBS HA and HEMS R. Some reactions of adenosine and inosine phosphates in animal tissues. Biochim Biophys Acta 12:172-80 (1953) PMID:13115426
Nakamura H and Sugino Y. Metabolism of deoxyribonucleotides. 3. Purification and some properties of nucleoside diphosphokinase of calf thymus. J Biol Chem 241:4917-22 (1966) PMID:5925862
RATLIFF RL et al. NUCLEOSIDE TRIPHOSPHATE-NUCLEOSIDE DIPHOSPHATE TRANSPHOSPHORYLASE (NUCLEOSIDE DIPHOSPHOKINASE). I. ISOLATION OF THE CRYSTALLINE ENZYME FROM BREWERS' YEAST. J Biol Chem 239:301-9 (1964) PMID:14114857
